HSBP1L1 (Homo sapiens): relations recorded in Comparative Toxicogenomics Database
Gene-to-gene relations here were derived automatically, often by joining two papers through a shared chemical. They need not mean that one gene acts on the other.

HSBP1L1 has its expression controlled by NOG [PMID 27188386]; TGFB1 [PMID 30165855].
HSBP1L1 is affected by 17beta-estradiol [PMID 23019147, 30165855]; FREE Fe [PMID 20368581]; Iron [PMID 20368581]; Lactic Acid [PMID 30851411]; acrylamide [PMID 32763439]; benzo[a]pyrene [PMID 27901495]; dorsomorphin [PMID 27188386]; ethanol [PMID 29432896]; paracetamol [PMID 26497421, 29067470]; phenylmercury acetate [PMID 26272509, 27188386]; triclosan [PMID 30510588]; valproic acid [PMID 25979313, 28001369, 29154799].